Pathway figure: Working model for Smad6 functions in BMP signaling
Paper: Smad6 Recruits Transcription Corepressor CtBP To Repress Bone Morphogenetic Protein-Induced Transcription. Xia Lin, et al. Mol Cell Biol. 2003 Dec;23(24):9081-9093. PMC309600, FIG. 9
Candidate Homo sapiens genes, from OCR of the figure and alias matching: BMP2, BMP3, GDF2, BMP1, BMP4, BMP6, SMAD2, BMP8B, SMAD1, SMAD4, GDF1, BMP5, GDF6, GDF5, BMP7, GDF7, BMP10, BMP15, BMP8A, SMAD9, SMAD6, SMAD7, SMAD3, GDF3, SMAD5

Caption: Working model for Smad6 functions in BMP signaling. The BMP signaling pathway is illustrated with points of Smad6 action. Smad6, an immediate-early gene product of BMP signaling, inhibits R-Smad activation and R-Smad-Smad4 heteromerization and directly represses transcription in the nucleus. RI, BMP type I receptor; RII, BMP type II receptor; GTF, general transcription factors such as TATA-binding proteins and associated factors.
